DCAF13 (DDB1 and CUL4 associated factor 13)
Signalling relations curated in SPIKE. Organism: Homo sapiens.

- Upstream: MYC activates (+) DCAF13 by transcription regulation. MYC putative target genes [Zeller 2006, PMID 17093053]